Plch1 (MGI:MGI:2683547)
Organism: Mus musculus
Type: Gene Ontology causal activity model

Annotated activities:
- Plch1 has lysophospholipase C activity [sequence orthology: PMID 15702972]
Other statements:
- Plch1 (located in cytoplasm) [sequence orthology: PMID 15702972]
- Plch1 (located in cytosol) [direct assay: PMID 15702972]
- Plch1 (located in membrane) [direct assay: PMID 15702972]